Pathway figure: Glycolysis
Paper: Metabolomic Profiling of the Secretome from Human Neural Stem Cells Flown into Space. Juan Carlos Biancotti, et al. Bioengineering (Basel). 2024 Jan;11(1). PMC10813126, F6

Caption: Glycolysis. (a) Table displaying fold change ratio of the glycolytic pathway metabolites at 3 days of 0 G vs. 1 G NCS secretome. Values in red rectangles represent increased levels of the metabolites in space compared to ground control, whereas green rectangles highlight the opposite and white rectangles represent no change. (b) Example of 2 metabolites levels. (c) Scheme of the glycolytic pathway
